Thiamine diphosphate biosynthesis in Xylella fastidiosa (strain 9a5c)

Class: Cofactor biosynthesis

Member: Phosphomethylpyrimidine synthase, gene thiC (XF_1888), UniProt Q9PC93, EC 4.1.99.17
  5-amino-1-(5-phospho-beta-D-ribosyl)imidazole + S-adenosyl-L-methionine = 4-amino-2-methyl-5-(phosphooxymethyl)pyrimidine + CO + 5'-deoxyadenosine + formate + L-methionine + 3 H(+) [RHEA:24840]
  Cofactors: [4Fe-4S] cluster
  Function: Catalyzes the synthesis of the hydroxymethylpyrimidine phosphate (HMP-P) moiety of thiamine from aminoimidazole ribotide (AIR) in a radical S-adenosyl-L-methionine (SAM)-dependent reaction.
  Evidence for the pathway: by sequence model
Member: Thiazole synthase, gene thiG (XF_0783), UniProt Q9PF95, EC 2.8.1.10
  [ThiS sulfur-carrier protein]-C-terminal-Gly-aminoethanethioate + 2-iminoacetate + 1-deoxy-D-xylulose 5-phosphate = [ThiS sulfur-carrier protein]-C-terminal Gly-Gly + 2-[(2R,5Z)-2-carboxy-4-methylthiazol-5(2H)-ylidene]ethyl phosphate + 2 H2O + H(+) [RHEA:26297]
  Location: Cytoplasm
  Function: Catalyzes the rearrangement of 1-deoxy-D-xylulose 5-phosphate (DXP) to produce the thiazole phosphate moiety of thiamine. Sulfur is provided by the thiocarboxylate moiety of the carrier protein ThiS. In vitro, sulfur can be provided by H(2)S.
  Evidence for the pathway: by sequence model

Sub-pathway: thiamine phosphate from 4-amino-2-methyl-5-diphosphomethylpyrimidine and 4-methyl-5-(2-phosphoethyl)-thiazole
Step 1 of 1: Thiamine-phosphate synthase, gene thiE (XF_0378), UniProt Q9PGC4, EC 2.5.1.3
  2-[(2R,5Z)-2-carboxy-4-methylthiazol-5(2H)-ylidene]ethyl phosphate + 4-amino-2-methyl-5-(diphosphooxymethyl)pyrimidine + 2 H(+) = thiamine phosphate + CO2 + diphosphate [RHEA:47844]
  2-(2-carboxy-4-methylthiazol-5-yl)ethyl phosphate + 4-amino-2-methyl-5-(diphosphooxymethyl)pyrimidine + 2 H(+) = thiamine phosphate + CO2 + diphosphate [RHEA:47848]
  4-methyl-5-(2-phosphooxyethyl)-thiazole + 4-amino-2-methyl-5-(diphosphooxymethyl)pyrimidine + H(+) = thiamine phosphate + diphosphate [RHEA:22328]
  Cofactors: Mg(2+)
  Evidence for the pathway: by sequence model
